ModE regulon
Haemophilus parasuis SH0165, RegPrecise 3

Biological process: Molybdenum homeostasis
Effector: Molybdate
Regulator family: ModE
Regulator locus tag: HAPS_1455
Regulog: ModE - Pasteurellales
Regulator type: Transcription factor
Regulation mode: repressor (activator)
Size: 2 genes in 2 operons
Method: comparative genomics reconstruction; positions are relative to the first gene's start codon

Regulated operons:
- modE. Site: AACAATATATAAACTATTATATAACGAA at -119 (score 6.1). Genes: modE (HAPS_1455): Molybdate-responsive transcriptional regulator ModE.
- modA. Site: TTCGTTATATAATAGTTTATATATTGTT at -152 (score 6.6). Genes: modA (HAPS_1456): Molybdate ABC transporter, substrate-binding protein.
